Reaction: an L-asparaginyl-[tRNAAsn] + ADP + L-glutamate + phosphate = L-glutamine + ATP + L-aspartyl-tRNAAsn
Not balanced or not checked.
Compounds:
- an L-asparaginyl-[tRNAAsn] (MNXM163775; metacycM:Charged-ASN-tRNAs), C32H41N13O23P3*, charge -2, SMILES [*]OP(=O)([O-])OC[C@H]1O[C@@H](N2C=CC(N)=NC2=O)[C@H](O)[C@@H]1OP(=O)([O-])OC[C@H]1O[C@@H](N2C=CC(N)=NC2=O)[C@H](O)[C@@H]1OP(=O)([O-])OC[C@H]1O[C@@H](N2C=NC3=C(N)N=CN=C32)[C@H](OC(=O)[C@@H]([NH3+])CC(N)=O)[C@@H]1O
- ADP (MNXM40333; chebi:456216), C10H12N5O10P2, charge -3, SMILES NC1=NC=NC2=C1N=CN2[C@@H]1O[C@H](COP(=O)([O-])OP(=O)([O-])[O-])[C@@H](O)[C@H]1O
- L-glutamate (MNXM741173; chebi:29985), C5H8NO4, charge -1, SMILES [NH3+][C@@H](CCC(=O)[O-])C(=O)[O-]
- phosphate (MNXM9; chebi:43474), HO4P, charge -2, SMILES [H]OP(=O)([O-])[O-]
- L-glutamine (MNXM37; chebi:58359), C5H10N2O3, charge 0, SMILES NC(=O)CC[C@H]([NH3+])C(=O)[O-]
- ATP (MNXM3; chebi:30616), C10H12N5O13P3, charge -4, SMILES NC1=NC=NC2=C1N=CN2[C@@H]1O[C@H](COP(=O)([O-])OP(=O)([O-])OP(=O)([O-])[O-])[C@@H](O)[C@H]1O
- L-aspartyl-tRNAAsn (MNXM730171; seedM:cpd27374), C32H39N12O24P3*, charge -3, SMILES [*]OP(=O)([O-])OC[C@H]1O[C@@H](N2C=CC(N)=NC2=O)[C@H](O)[C@@H]1OP(=O)([O-])OC[C@H]1O[C@@H](N2C=CC(N)=NC2=O)[C@H](O)[C@@H]1OP(=O)([O-])OC[C@H]1O[C@@H](N2C=NC3=C(N)N=CN=C32)[C@H](OC(=O)[C@@H]([NH3+])CC(=O)[O-])[C@@H]1O

The same reaction in each source database:
- ModelSEED: ATP + L-Glutamine + L-aspartyl-tRNAAsn = ADP + Phosphate + L-Glutamate + Charged-ASN-tRNAs

Names: glutaminyl-tRNA synthetase (glutamine-hydrolyzing); Glu-AdT; Glu-tRNA(Gln) amidotransferase; RXN490-3617.c; glutamyl-tRNAGln amidotransferase
EC numbers: 6.3.5.-
Source identifiers: ModelSEED rxn28842
MetaNetX MNXR178561
